Organism: Bartonella quintana (strain Toulouse) (Rochalimaea quintana)

Sub-pathway: dimethylallyl diphosphate from (2E)-4-hydroxy-3-methylbutenyl diphosphate
Step 1 of 1: 4-hydroxy-3-methylbut-2-enyl diphosphate reductase, gene ispH (BQ03600), UniProt Q6G0C9, EC 1.17.7.4
  isopentenyl diphosphate + 2 oxidized [2Fe-2S]-[ferredoxin] + H2O = (2E)-4-hydroxy-3-methylbut-2-enyl diphosphate + 2 reduced [2Fe-2S]-[ferredoxin] + 2 H(+) [RHEA:24488]
  dimethylallyl diphosphate + 2 oxidized [2Fe-2S]-[ferredoxin] + H2O = (2E)-4-hydroxy-3-methylbut-2-enyl diphosphate + 2 reduced [2Fe-2S]-[ferredoxin] + 2 H(+) [RHEA:24825]
  Cofactors: [4Fe-4S] cluster
  Function: Catalyzes the conversion of 1-hydroxy-2-methyl-2-(E)-butenyl 4-diphosphate (HMBPP) into a mixture of isopentenyl diphosphate (IPP) and dimethylallyl diphosphate (DMAPP). Acts in the terminal step of the DOXP/MEP pathway for isoprenoid precursor biosynthesis.
  Evidence for the pathway: by sequence model

Pathway: dimethylallyl diphosphate biosynthesis (isoprenoid biosynthesis) in Bartonella quintana (strain Toulouse) (Rochalimaea quintana).
